Foxo3 is required for the regulation of oxidative stress in erythropoiesis
Foxo3 is required for the regulation of oxidative stress in erythropoiesis. Dragan Marinkovic, et al. J Clin Invest. 2007 Aug 1;117(8):2133-2144. PMC1934587, F11

Inhibition of EpoR signaling, which includes inhibition of the PI3-kinase/AKT pathway, as a result of downregulation of EpoR on erythroblasts, coupled with accumulation of hemoglobin, may result in ROS signaling, leading to Foxo3 nuclear localization and activation.

Candidate Homo sapiens genes, from OCR of the figure and alias matching: HBQ1, HBD, HBZ, EPOR, HBG1, HBM, HBG2, HBE1, HBB, HBA1, HBA2, FOXO3
